A KEGG ortholog group

[Diseases]
Retinitis pigmentosa with skeletal anomalies (H02422)

[Functional classification]
KEGG Orthology (KO) > Brite Hierarchies > Protein families: genetic information processing > Spliceosome
KEGG Orthology (KO) > Brite Hierarchies > Protein families: genetic information processing > Chaperones and folding catalysts
Enzymes > 5. Isomerases > 5.2  cis-trans-Isomerases > 5.2.1  cis-trans Isomerases (only sub-subclass identified to date) > 5.2.1.8  peptidylprolyl isomerase
Spliceosome > Complex C > Other components > PPlases
Chaperones and folding catalysts > Protein folding catalysts > Peptidyl prolyl isomerase > Cyclophilin

This ortholog is peptidyl-prolyl cis-trans isomerase SDCCAG10.
KEGG ortholog K12737
Symbol: SDCCAG10
EC: 5.2.1.8

[Genes in model organisms]
Homo sapiens (human): CWC27
Mus musculus (house mouse): Cwc27
Drosophila melanogaster (fruit fly): CG10907
Caenorhabditis elegans (nematode): cyn-16
Saccharomyces cerevisiae (budding yeast): CWC27
Arabidopsis thaliana (thale cress): AT4G33060
Rattus norvegicus (rat): Cwc27
Danio rerio (zebrafish): cwc27
Schizosaccharomyces pombe (fission yeast): cyp7
Oryza sativa japonica (Japanese rice): 4324199

[Cross-references]
GO: 0003755

[References]
Davis TL et al. Structural and biochemical characterization of the human cyclophilin family of peptidyl-prolyl isomerases. PLoS Biol 8:e1000439 (2010) doi:10.1371/journal.pbio.1000439
Pogorelko GV et al. Characterization of three Arabidopsis thaliana immunophilin genes involved in the plant defense response against Pseudomonas syringae. Gene 538:12-22 (2014) doi:10.1016/j.gene.2014.01.029
